EC 2.3.1.68: glutamine N-acyltransferase (BRENDA)
KEGG pathways: Phenylalanine metabolism
MetaCyc pathways: L-phenylalanine degradation IV (mammalian, via side chain)

Webster, L.T.; Siddiqui, U.A.; Lucas, S.V.; Strong, J.M.; Mieyal, J.J. Identification of separate acyl-CoA:glycine and acyl-CoA:L-glutamine N-acyltransferase activities in mitochondrial fractions from liver of rhesus monkey and man (1976), J. Biol. Chem., 251, 3352-3358.
Organisms: Homo sapiens, Macaca mulatta
Substrates and products: indoleacetyl-CoA + L-glutamine -> CoA + indoleacetyl-L-glutamine [Homo sapiens, Macaca mulatta]; phenylacetyl-CoA + L-glutamine -> CoA + phenylacetyl-L-glutamine [Homo sapiens, Macaca mulatta]
Inhibitors (-): benzoyl-CoA (weak competitive) [Macaca mulatta]; butyryl-CoA (0.4 mM, in presence of 100 mM L-glutamine, 50% loss of activity) [Macaca mulatta]
Ki: 0.17 mM for benzoyl-CoA (with phenylacetyl-CoA as substrate) [Macaca mulatta]
KM: 0.035 mM for phenylacetyl-CoA [Macaca mulatta]
Localisation: mitochondrion [Homo sapiens, Macaca mulatta]
Source tissue: liver [Homo sapiens, Macaca mulatta]

Eich, M.L.; Chandrashekar, D.S.; Rodriguez Pen A, M.D.C.; Robinson, A.D.; Siddiqui, J.; Daignault-Newton, S.; Chakravarthi, B.V.S.K.; Kunju, L.P.; Netto, G.J.; Varambally, S. Characterization of glycine-N-acyltransferase like 1 (GLYATL1) in prostate cancer (2019), Prostate, 79, 1629-1639 .
Organisms: Homo sapiens
Protein: GLYATL1 (Q969I3)
Source tissue: LNCaP cell; prostate gland
Application: medicine (GLYATL1 is overexpressed in primary prostate cancer compared with metastatic prostate cancer and benign prostatic tissue. Low-grade cancers have higher GLYATL1 expression compared to high-grade prostate tumors. GLYATL1 is upregulated upon androgen treatment in LNCaP prostate cancer cells which harbor ETV1 gene rearrangement. ETV1 knockdown in LNCaP cells shows downregulation of GLYATL1)
Names used: GLYATL!